# TAP1
Organism: Homo sapiens

Complexes listed under this subunit:
1. TAP antigen peptide transporter complex: TAP1, TAP2 [ComplexPortal, PDB, hu.MAP2; PMID 14755292, 19297616, 38805290; PDB:8T4J, PDB:8T4I, PDB:8T46, PDB:8t46, PDB:8t4j, PDB:8t4g, PDB:8T4H, PDB:8T4G]